Pathway figure: Mechanism of modulation on sphingolipids
Paper: Cancer Prevention and Therapy with Polyphenols: Sphingolipid-Mediated Mechanisms. Michele Dei Cas, et al. Nutrients. 2018 Jul;10(7):940. PMC6073226, F3

Caption: Mechanism of modulation on sphingolipids by apigenin (A), caffeic acid (B), CAPE (C), catechin (D) and chlorogenic acid (E). It is depicted with an asterisk (*) enzymatic pathway, with plus (+) red-regulated pathway and with minus (−) down-regulation ones. PTK: protein tyrosine kinase.
